Lipoprotein biosynthesis (signal peptide cleavage) in Buchnera aphidicola subsp. Baizongia pistaciae (strain Bp)

Class: Protein modification

Member: Lipoprotein signal peptidase, gene lspA (bbp_138), UniProt Q89AV0, EC 3.4.23.36
  Release of signal peptides from bacterial membrane prolipoproteins. Hydrolyzes -Xaa-Yaa-Zaa-|-(S,diacylglyceryl)Cys-, in which Xaa is hydrophobic (preferably Leu), and Yaa (Ala or Ser) and Zaa (Gly or Ala) have small, neutral side chains.
  Location: Cell membrane; Multi-pass membrane protein
  Function: This protein specifically catalyzes the removal of signal peptides from prolipoproteins.
  Evidence for the pathway: by sequence model
